A compound

Properties
- Formula: C11H15N4O6
- Exact mass: 299.0992
- Mol weight: 299.26

Reactions
- S-Adenosyl-L-methionine + Xanthosine <=> S-Adenosyl-L-homocysteine + this compound (R07917, EC 2.1.1.158)
- this compound + H2O <=> 7-Methylxanthine + D-Ribose (R07918, EC 3.2.2.25)

Pathways
- Caffeine metabolism (map00232)
- Metabolic pathways (map01100)
- Biosynthesis of secondary metabolites (map01110)

Classification
- Phytochemical compounds > Alkaloids > Others > Purine alkaloids

Name of this compound: 7-Methylxanthosine
KEGG compound C16352

Cross-references
- PubChem: 47205660
- ChEBI: 49310
- NIKKAJI: J466.510D
